Gene list: BAENA-GONZALEZ_KIN10_OSS_UP
Species: Arabidopsis thaliana
Database: PlantGSEA
Description: Induced by KIN10 markedly overlaps with that induced by starvation conditions and is antagonized by increased sugar availability (600 genes). (Table S4 PubmedID:17671505)
Collection: Literature

Genes (274):
AAE17, ABF4, ACR5, ACR9, ACX4, AGT, AGT3, AIRP1, AKINBETA1, ALDH6B2, ASD1, ASN1, AT1G01240, AT1G01770, AT1G02816, AT1G03290, AT1G03400, AT1G03610, AT1G05340, AT1G06760, AT1G07040, AT1G10140, AT1G10340, AT1G12790, AT1G15010,
AT1G15030, AT1G15740, AT1G18270, AT1G18460, AT1G21400, AT1G22570, AT1G22890, AT1G22930, AT1G23120, AT1G23710, AT1G25275, AT1G25400, AT1G27100, AT1G28260, AT1G29760, AT1G30720, AT1G44770, AT1G53400, AT1G54410, AT1G54740, AT1G56220, AT1G66890, AT1G67920, AT1G68670, AT1G69570,
AT1G69890, AT1G74840, AT1G75190, AT1G80180, AT1G80440, AT2G15695, AT2G20670, AT2G21430, AT2G24240, AT2G25200, AT2G28720, AT2G30600, AT2G31810, AT2G31945, AT2G32150, AT2G33830, AT2G35680, AT2G36220, AT2G38820, AT2G39400, AT2G40420, AT2G42900, AT2G44010, AT2G44380, AT2G45220,
AT2G46220, AT2G46550, AT3G03150, AT3G03870, AT3G03880, AT3G06780, AT3G07310, AT3G11620, AT3G15070, AT3G15450, AT3G15630, AT3G15900, AT3G20340, AT3G26100, AT3G26510, AT3G26890, AT3G29240, AT3G46690, AT3G47160, AT3G49160, AT3G49790, AT3G51540, AT3G52060, AT3G52070, AT3G55840,
AT3G56140, AT3G57770, AT3G59930, AT3G59940, AT3G60510, AT3G61260, AT4G10925, AT4G14500, AT4G16680, AT4G17080, AT4G19160, AT4G19860, AT4G25170, AT4G25580, AT4G28030, AT4G32870, AT4G33150, AT4G35750, AT4G38060, AT5G02160, AT5G06570, AT5G14470, AT5G16340, AT5G18630, AT5G19120,
AT5G22920, AT5G23340, AT5G24490, AT5G24870, AT5G24890, AT5G28050, AT5G39520, AT5G39580, AT5G40690, AT5G45310, AT5G47390, AT5G51390, AT5G51970, AT5G55970, AT5G56100, AT5G57655, AT5G58720, AT5G58800, AT5G59080, AT5G59960, AT5G63190, AT5G63620, ATBETAFRUCT4, ATG13, ATG18G,
ATG8E, ATG8F, ATG8H, ATI2, AUG6, BCA6, BCAT-2, BCDH BETA1, BCE2, BGAL1, BGAL4, BGLU46, BT2, BXL1, bZIP1, BZS1, CAT6, CCL, CCOAMT, CDPK2, CEN2, CINV1, CKL13, COL5, CRS1,
CRY1, CXXS1, CYP71B19, CYP71B24, CYP71B3, CYP71B4, CYP81D4, DIN10, DIN2, DIN4, DIN9, DMR6, DYL1, ERD5, ESL1, ETFQO, F2KP, FRA8, G18F, G6PD4, GBF2, GDPD2, GLY3, GLYI4, GLYI7,
HGO, HIS1-3, HSPRO2, IVD, J20, J8, KELP, KTI1, LON2, MCCA, MCCB, MEE14, MGL, Mik, MIOX2, ML2, MPK5, MSL3, MTM1, NAC046, NAC3, NET4B, NLA, OZF1, PATL1,
PDF1.4, PDS1, PDX1L4, PLA2A, PMI1, PP2-A13, PP2-A14, PPDK, PRA1.F4, PSF1, PYL7, RHA1B, RMA1, RMA2, RSH2, RUP1, SDP1, SEN1, SIP2, SIS, SKP2B, STP1, STP14, STR18, STY46,
TIP2, TLP2, TLP9, TMAC2, TPS10, TPS11, TPS8, TPS9, TRX5, TTG1, UBC5, UCC2, UGE1, UGE3, UKL3, UMAMIT33, VSR7, WAKL4, WCRKC1, WES1, WRI4, XTH30, ZF2, ZIF1
